Organism: Homo sapiens
Source: Phospho.ELM

Substrates and sites (3):
- APC (APC regulator of Wnt signaling pathway): S1392; S1279
- CSNK1E (casein kinase 1 epsilon): S323 REERMGQLRGSATRALPPGPP; T325 ERMGQLRGSATRALPPGPPTG; T334 ATRALPPGPPTGATANRLRSA; T337 ALPPGPPTGATANRLRSAAEP; S368 PAGNTSPRAISRVDRERKVSM; S405 GRQEVSRIPASQTSVPFDHLG; T407 QEVSRIPASQTSVPFDHLGK; S408 EVSRIPASQTSVPFDHLGK; PMID 10542239
- PER2 (period circadian regulator 2): S662 TSLALPGKAESVASLTSQCSY; PMID 11232563, 11475410

Kinase or kinase group: CK1 epsilon
